RNF216
Type: protein
Organism: Homo sapiens
Identifier: Q9NWF9
Protein name: E3 ubiquitin-protein ligase RNF216

Curated causal relations that act on it:
Ub:E2 (complex: E2 conjugating enzyme, Ubiquitin) up-regulates the activity of RNF216 by ubiquitination.
  Evidence (PMID 34199813; Homo sapiens): The ubiquitination process is mediated sequentially by three classes of enzymes consisting of a Ub-activating enzyme E1, a Ub-conjugating enzyme E2, and a Ub ligase E3. Ub is first activated by E1 in an adenosine 5′-triphosphate (ATP)-dependent manner t